Kinetic measurements of one enzymatic reaction
Homo sapiens: kynurenine---oxoglutarate transaminase (EC 2.6.1.7), AADAT (Q8N5Z0). Source: Substrate specificity and structure of human aminoadipate aminotransferase/kynurenine aminotransferase II (PMID 18620547).
  forward direction; cofactor Pyridoxal phosphate; rate law Michaelis-Menten; recombinant; pH 7.4, 37 °C; concentration(Pyridoxal phosphate) 4e-05 M, concentration(L-Kynurenine) 0.01 M, Km(3-Methyl-2-oxopentanoate) 0.0142 ± 0.0038 M, kcat 0.92 ± 0.115 s^-1, concentration(unknown compound) 0.04 mg/ml, concentration(3-Methyl-2-oxopentanoate) 0.00047 to 0.06 M, kcat/Km(3-Methyl-2-oxopentanoate) 65 M^-1 s^-1

Reaction: L-Kynurenine + 3-Methyl-2-oxopentanoate <-> Unknown + 4-(2-Aminophenyl)-2,4-dioxobutanoate (SABIO-RK)
MetaNetX Reaction: MNXR132502